Pathway figure: Caspase activation by the extrinsic (Fas-mediated) apoptosis pathway (left) vs
Paper: SLE: Death by fire and ICE?. Westley H. Reeves. Arthritis Rheumatol. 2014 Jan;66(1):6-9. PMC3997115, F1
Text mining of the figure suggests these Homo sapiens genes: FAS, NLRP3, FADD
Text mining of the figure suggests these Mus musculus genes: Fasl, Fas, Nlrp3, Fadd

Caption: Caspase activation by the extrinsic (Fas-mediated) apoptosis pathway (left) vs. the NLRP3 inflammasome (right). Left, in lymphocytes, Fas-Fas ligand (FasL) engagement results in the activation of an effector caspase (caspase-3) by an initiator caspase (caspase-8) and the adapter protein FADD. Caspase-3 activation cleaves target molecules that result in apoptosis, a form of programmed cell death without cell lysis. In macrophages (Mφ) and dendritic cells (DCs), TLR signaling upregulates Fas, which then can respond to FasL, leading to caspase-8 activation and caspase-1 independent maturation of pro-IL-1 and pro-IL-18. Right, in macrophages and dendritic cells, the expression of NLRP3 and pro-IL-1 is enhanced by TLR ligands (signal 1) and NLRP3 is activated by ATP and K+ efflux (or by pore formation due to certain bacterial toxins) (signal 2). This leads to the activation of caspase-1 via the adapter protein ASC (apoptosis-associated speck-like protein containing a CARD). Caspase-1 cleaves pro-IL-1 and pro-IL-18 into their mature, biologically active forms. In addition, caspase-1 can cleave other substrates that cause pyroptosis, a form of programmed cell death accompanied by cell lysis. Activation of the NLRP3 inflammasome also can activate apoptosis via ASC and caspase-8.
